Organism: Homo sapiens
Source: CollecTRI2
Regulator class: DNA-binding transcription factor
Content: signed links from curated resources and from text mining of abstracts (ExTRI2); counts in brackets are statements of an increase or a decrease

Activated targets (8):
- BAX (BCL2 associated X, apoptosis regulator): ExTRI2; PMID 32018223
- CCNA2 (cyclin A2): ExTRI2, GOA (2 up, 0 down); PMID 22253775, 25677106
- CCNB1 (cyclin B1): GOA; PMID 22253775
- CCNE1 (cyclin E1): GOA; PMID 22253775
- LRRTM3 (leucine rich repeat transmembrane neuronal 3): ExTRI2; PMID 20110611
- PCNA (proliferating cell nuclear antigen): ExTRI2; PMID 25677106
- PIK3R2 (phosphoinositide-3-kinase regulatory subunit 2): ExTRI2 (2 up, 0 down); PMID 30548667
- PTGS2 (prostaglandin-endoperoxide synthase 2): ExTRI2; PMID 32018223

Repressed targets (6):
- NODAL (nodal growth differentiation factor): ExTRI2; PMID 33356399
- ATOH1 (atonal bHLH transcription factor 1): ExTRI2 (0 up, 2 down); PMID 27564589
- CCNC (cyclin C): GOA; PMID 22253775
- CNTNAP2 (contactin associated protein 2): SIGNOR (0 up, 3 down); PMID 22728895
- CTNNA3 (catenin alpha 3): ExTRI2 (2 up, 1 down); PMID 20400461, 22534068
- ANXA1 (annexin A1): ExTRI2; PMID 32371375

Targets with no sign in the literature, given a positive sign by the database's default rules (1):
- NOS2 (nitric oxide synthase 2): ExTRI2; PMID 35964341

Regulator: STOX1 (storkhead box 1)
